CG17196, CG17196 gene product from transcript CG17196-RC (Drosophila melanogaster)
============================================================

Lipid-related gene in the LIPID MAPS Proteome Database (LMP009086). Gene ID 43112. UniProt Q9VBM6, E1JIY0.

Synonyms: CG17196-PA; Dmel\CG17196
Map Location: 96F2-96F2
Catalytic Activity: Palmitoyl-CoA + [protein]-L-cysteine = [protein]-S-palmitoyl-L-cysteine + CoA. {ECO:0000256 RuleBase:RU079119}.
Similarity: Belongs to the DHHC palmitoyltransferase family. {ECO:0000256 RuleBase:RU079119}.
Similarity: Contains 1 DHHC-type zinc finger. {ECO:0000256 RuleBase:RU079119}.
Similarity: Contains DHHC-type zinc finger. {ECO:0000256 SAAS:SAAS00117289}.
GO function: protein-cysteine S-palmitoyltransferase activity (ISS); zinc ion binding (IEA)
GO process: protein palmitoylation (ISS)
GO component: endoplasmic reticulum (IDA); integral component of membrane (IEA)
Domains: Zinc finger, DHHC-type, palmitoyltransferase